EC 3.1.4.61: cyclic 2,3-diphosphoglycerate hydrolase

Reaction catalysed:
- cyclic (2R)-2,3-bisphosphoglycerate + H2O = (2R)-2,3-bisphosphoglycerate + 2 H(+)
Comments:
- The enzyme degrades cyclic 2,3-bisphosphoglycerate, a thermoprotectant that is produced by certain archaeal genera.
- Two different enzymes that catalyze this activity, one soluble and one membrane-bound, have been characterized from the archaeon Methanothermobacter thermautotrophicus.
Class: Hydrolases (EC 3.-.-.-) > Acting on ester bonds (EC 3.1.-.-) > Phosphoric diester hydrolases (EC 3.1.4.-)
Rhea reactions: cyclic (2R)-2,3-bisphosphoglycerate + H2O = (2R)-2,3-bisphosphoglycerate + 2 H(+) (RHEA:62384)
